rstAB
Escherichia coli K-12 MG1655, RegulonDB 14.5

Location: 1682159-1684183, forward strand
Promoter sequences: the transcription start is the capital letter

Genes in order:
1. rstA (b1608): DNA-binding transcriptional regulator RstA
2. rstB (b1609): sensor histidine kinase RstB

Transcription units:
- rstA, rstB, from promoter rstAp, start -21 from rstA, sequence tgaaaacttgtttagaaacgattgatagtaagtaaaaacagcgcggtgtattgtgacgttTttatatctaccgtgaatgtt; activated by PhoP-phosphorylated. Unrated evidence.
